EC 2.4.1.370: inositol phosphorylceramide mannosyltransferase (BRENDA)
Reaction: GDP-alpha-D-mannose + a very-long-chain inositol phospho-(2'R)-2'-hydroxyphytoceramide = a very-long-chain mannosylinositol phospho-(2'R)-2'-hydroxyphytoceramide + GDP
Class: Transferases > Glycosyltransferases > Hexosyltransferases
Synonyms: BCL21, Csg1, Csg1p, CSH1, Csh1p, SUR1, YBR161w
MetaCyc pathways: sphingolipid biosynthesis (yeast)

Uemura, S.; Kihara, A.; Iwaki, S.; Inokuchi, J.; Igarashi, Y. Regulation of the transport and protein levels of the inositol phosphorylceramide mannosyltransferases Csg1 and Csh1 by the Ca2+-binding protein Csg2 (2007), J. Biol. Chem., 282, 8613-8621 .
Organisms: Saccharomyces cerevisiae, Saccharomyces cerevisiae ATCC 204508
Protein: SUR1 (P33300), CSH1 (P38287) [Saccharomyces cerevisiae, Saccharomyces cerevisiae ATCC 204508]
Substrates and products: GDP-alpha-D-mannose + a very-long-chain inositol phospho-(2'R)-2'-hydroxyphytoceramide -> a very-long-chain mannosylinositol phospho-(2'R)-2'-hydroxyphytoceramide + GDP [Saccharomyces cerevisiae, Saccharomyces cerevisiae ATCC 204508]
Metals and ions: Ca2+ (Ca2+ stimulates inositol phosphorylceramide (IPC) to mannosylinositol phosphorylceramide (MIPC) conversion, because of a Csg2-dependent increase in Csg1 levels) [Saccharomyces cerevisiae]
Function: physiological function (complex sphingolipids in yeast are known to function in cellular adaptation to environmental changes. One of the yeast complex sphingolipids, mannosylinositol phosphorylceramide (MIPC), is produced by the redundant inositol phosphorylceramide (IPC) mannosyltransferases Csg1 and Csh1. The Ca2+-binding protein Csg2 can form a complex with either Csg1 or Csh1 and is considered to act as a regulatory subunit. After complexing with Csg2, both Csg1 and Csh1 function in the Golgi, and then are delivered to the vacuole for degradation. Csg2 has several regulatory functions for Csg1 and Csh1, including stability, transport, and gene expression. Differing effects of Csg2 on the degradation of isozymes Csg1 and Csh1 in the vacuole) [Saccharomyces cerevisiae]
Expression: up-regulated (Ca2+ stimulates a Csg2-dependent increase in Csg1 levels) [Saccharomyces cerevisiae]
Localisation: Golgi membrane (integral membrane protein Csg1 exhibits a membrane topology with its C-terminus in the cytosol and its mannosyltransferase domain in the lumen) [Saccharomyces cerevisiae]; Golgi membrane (integral membrane protein Csh1 exhibits a membrane topology with its C-terminus in the cytosol and its mannosyltransferase domain in the lumen) [Saccharomyces cerevisiae]; complexed Csg1 functions in the Golgi and is then delivered to the vacuole for degradation [Saccharomyces cerevisiae]; uncomplexed Csh1 cannot exit from the endoplasmic reticulum. Complexed Csh1 functions in the Golgi and is then delivered to the vacuole for degradation [Saccharomyces cerevisiae]
Post-translational modification: glycoprotein (Csg1 is N-glycosylated with core-type structures. Deglycosylation by peptide N-glycosidase (PNGase) F. Csg2 has an effect on the glycosylation status of Csg1. Csg1 is predicted to be N-glycosylated at N224, N295, N298, N370, N379, and N380) [Saccharomyces cerevisiae]; glycoprotein (Csh1 is N-glycosylated with mannan-type structures. Deglycosylation by peptide N-glycosidase (PNGase) F. Csg2 has an effect on the glycosylation status of Csh1. Csh1 is N-glycosylated at N51 and N247) [Saccharomyces cerevisiae]
Variants: N247Q (site-directed mutagenesis, N-glycosylation of the mutant is reduced compared to the wild-type enzyme) [Saccharomyces cerevisiae]; N51Q (site-directed mutagenesis, N-glycosylation of the mutant is reduced compared to the wild-type enzyme) [Saccharomyces cerevisiae]; N51Q/N247Q (site-directed mutagenesis, N-glycosylation of the mutant is reduced compared to the wild-type enzyme) [Saccharomyces cerevisiae]
Subunits: x * 47000, about, recombinant FLAG3-tagged enzyme, sequence calculation, x * 48000, glycosylated recombinant FLAG3-tagged enzyme, SDS-PAGE [Saccharomyces cerevisiae]; x * 47500, about, recombinant FLAG3-tagged enzyme, sequence calculation, x * 55000-70000, glycosylated recombinant FLAG3-tagged enzyme, SDS-PAGE [Saccharomyces cerevisiae]
Cloning: recombinant expression of FLAG3-tagged enzyme in Saccharomyces cerevisiae KA31-1A (CSG1 CSH1) cells resulting in SUY69 cells, coexpression of Cgs2 Ca2+-binding protein, quantitative real-time PCR enzyme expression analysis. Csg2 has an effect on the protein level of Csg1 [Saccharomyces cerevisiae]; recombinant FLAG3-tagged wild-type and mutant enzymes in Saccharomyces cerevisiae KA31-1A (CSG1 CSH1) cells resulting in SUY73 cells, coexpression of Cgs2 Ca2+-binding protein, quantitative real-time PCR enzyme expression analysis. Csg2 has an effect on the protein level of Csh1 [Saccharomyces cerevisiae]
Names used: Csg1 [Saccharomyces cerevisiae]; CSH1 [Saccharomyces cerevisiae]; SUR1 [Saccharomyces cerevisiae]